Organism: Pseudomonas fluorescens (strain ATCC BAA-477 / NRRL B-23932 / Pf-5)

Sub-pathway: acetoacetate and fumarate from L-phenylalanine
Step 4 of 6: Homogentisate 1,2-dioxygenase, gene hmgA (PFL_0967), UniProt Q4KI35, EC 1.13.11.5
  homogentisate + O2 = 4-maleylacetoacetate + H(+) [RHEA:15449]
  Cofactors: Fe cation
  Function: Involved in the catabolism of homogentisate (2,5-dihydroxyphenylacetate or 2,5-OH-PhAc), a central intermediate in the degradation of phenylalanine and tyrosine. Catalyzes the oxidative ring cleavage of the aromatic ring of homogentisate to yield maleylacetoacetate.
  Evidence for the pathway: by sequence model

Pathway: L-phenylalanine degradation (amino-acid degradation) in Pseudomonas fluorescens (strain ATCC BAA-477 / NRRL B-23932 / Pf-5).
